Pathway figure: Emerging role of long noncoding RNA RMRP in cancer development and targeted therapy
Paper: The emerging role of long noncoding RNA RMRP in cancer development and targeted therapy. Qian Hao, et al. Cancer Biol Med. 2022 Feb 15;19(2):140-146. PMC8832963, F3
Possible Homo sapiens genes, matched automatically to the figure's text: MIR613, ANXA2, YAP1, KRAS, RMRP, CCND2, SNRPA1, MDM2
Possible Mus musculus genes, matched automatically to the figure's text: Mir206, Anxa2, Yap1, Kras, Rmrp, Ccnd2, Snrpa1, Mdm2, Myc

Caption: Targeting the RNA component of mitochondrial RNA-processing endoribonuclease (RMRP) as an anti-cancer strategy. Inhibition of RMRP by exosome-mediated delivery of antisense oligonucleotides leads to derepression of miRNA tumor suppressors (left panel), complete activation of the p53 pathway (middle panel), and nucleolar stress (right panel).
